EC 2.6.1.95: neomycin C transaminase

Reaction catalysed:
- neomycin C + 2-oxoglutarate = 6'''-deamino-6'''-oxoneomycin C + L-glutamate
Comments:
- The reaction occurs in vivo in the opposite direction.
- Involved in the biosynthetic pathway of aminoglycoside antibiotics of the neomycin family.
- Works in combination with EC 1.1.3.44 to replace the 6'''-hydroxy group of 6'''-deamino-6'''-hydroxyneomycin C with an amino group.
- The enzyme, characterized from the bacterium Streptomyces fradiae, can also catalyze EC 2.6.1.93.
Class: Transferases (EC 2.-.-.-) > Transferring nitrogenous groups (EC 2.6.-.-) > Transaminases (EC 2.6.1.-)
Rhea reactions: neomycin C + 2-oxoglutarate = 6'''-deamino-6'''-oxoneomycin C + L-glutamate (RHEA:33959)
Cofactors recorded on its proteins: pyridoxal 5'-phosphate (1)
Pathways recorded on its proteins:
- Antibiotic biosynthesis; neomycin biosynthesis (1)

Swiss-Prot proteins (1 in 1 organisms):
- Streptomyces fradiae (Streptomyces roseoflavus): neoN (Q53U08)
